Serotransferrin (gene TF, UniProt P02787, HMDBP02076, locus 3q22.1); also called Beta-1 metal-binding globulin, Siderophilin, Transferrin

Organism: Homo sapiens
Location: Secreted
General function: Involved in ferric iron binding
Specific function: Transferrins are iron binding transport proteins which can bind two Fe(3+) ions in association with the binding of an anion, usually bicarbonate. It is responsible for the transport of iron from sites of absorption and heme degradation to those of storage and utilization. Serum transferrin may also have a further role in stimulating cell proliferation
Domains: Transferrin (PF00405)

Associated metabolites
Hydrogen carbonate; Heme; Fe2+; Bismuth; Aluminum (PMID 11327511, 16139893, 16301797, 17629565)

Gene Ontology
Component: extracellular region
Function: cation binding; iron ion binding; ferric iron binding; ion binding; metal ion binding; binding; transition metal ion binding
Process: iron ion transport; transition metal ion transport; homeostatic process; chemical homeostasis; ion homeostasis; cellular ion homeostasis; cellular cation homeostasis; cellular di-, tri-valent inorganic cation homeostasis; cellular iron ion homeostasis; establishment of localization; metal ion transport; cation transport; ion transport; biological regulation; regulation of biological quality; transport

References
PMID 19159218, PMID 15489334, PMID 18083107, PMID 16335952, PMID 14760718, PMID 16641997, PMID 16740002, PMID 15084671, PMID 19838169, PMID 7498159, PMID 6585826, PMID 3678832, PMID 1809186, PMID 11110675, PMID 3106157, PMID 3786138, PMID 6833213, PMID 10931525, PMID 3858812, PMID 6322780, PMID 9272172, PMID 2780570, PMID 6953407, PMID 1932003, PMID 9609685, PMID 9760232, PMID 10029548, PMID 9358047, PMID 9803271, PMID 11703331, PMID 11702220, PMID 15466165